Curated chemical-gene interactions, Comparative Toxicogenomics Database
Organism: organism not stated

Interactions in context:
- the compound binds to and results in decreased activity of OPRD1 protein (PMID 3015659)

Compound: ICI 154129 (MeSH C036405)
